L-2-Aminoadipate 6-semialdehyde <=> L-2-Aminoadipate
KEGG reaction R13037

[Equation]
L-2-Aminoadipate 6-semialdehyde <=> L-2-Aminoadipate

[Compounds]
* L-2-Aminoadipate (C00956, C6H11NO4)
* L-2-Aminoadipate 6-semialdehyde (C04076, C6H11NO3)

[Substrate-product pairs]
* L-2-Aminoadipate / L-2-Aminoadipate 6-semialdehyde (RC00080)

[Pathways]
* Lysine degradation (map00310)
* Metabolic pathways (map01100)
* Microbial metabolism in diverse environments (map01120)

[Modules]
* Lysine degradation, bacteria, L-lysine => D-lysine => succinate (M00960)

[Orthologs]
* L-aminoadipate-semialdehyde dehydrogenase (amaB, K26061)

[Comment]
* unclear reaction
* L-aminoadipate-semialdehyde dehydrogenase

[References]
* Revelles O et al. Identification of the initial steps in D-lysine catabolism in Pseudomonas putida. J Bacteriol 189:2787-92 (2007) PMID:17259313
* Thompson MG et al. Massively Parallel Fitness Profiling Reveals Multiple Novel Enzymes in Pseudomonas putida Lysine Metabolism. mBio 10:e02577-18 (2019) PMID:31064836
